Reduction, Vitellogenin accumulation into oocytes and oocyte growth/development leads to Reduction, Cumulative fecundity and spawning
Key event relationship 337, AOP-Wiki
Upstream event: Reduction, Vitellogenin accumulation into oocytes and oocyte growth/development
Downstream event: Reduction, Cumulative fecundity and spawning

Taxa (evidence): fathead minnow (moderate), Oryzias latipes (moderate), Oviparous Actinopteri (moderate), Oviparous Amphibia (moderate), Oviparous Anthozoa (moderate), Oviparous Arachnida (moderate), Asteroidea (moderate), Aves (moderate), Oviparous Bivalvia (moderate), Branchiopoda (moderate), Cephalopoda (moderate), Oviparous Chondrichthyes (moderate), Cladistia (moderate), Coelacanthiformes (moderate), Collembola (moderate), Crinoidea (moderate), Crocodylia (moderate), Dipnomorpha (moderate), Echinoidea (moderate), Enoplea (moderate), Enteropneusta (moderate), Gastropoda (moderate), Gordioida (moderate), Hexanauplia (moderate), Homoscleromorpha (moderate), Hydrozoa (moderate), Hyperoartia (moderate), Oviparous Insecta (moderate), Oviparous Lepidosauria (moderate), Leptocardii (moderate), Lingulata (moderate), Malacostraca (moderate), Merostomata (moderate), Myxini (moderate), Pilidiophora (moderate), Polychaeta (moderate), Polyplacophora (moderate), Pycnogonida (moderate), Scyphozoa (moderate), Testudinata (moderate), Thecostraca (moderate), Ornithorhynchus anatinus (moderate), Tachyglossus aculeatus (moderate)
Life stages: Adult, reproductively mature (high)
Sex: Female (high)

Part of:
- Androgen receptor agonism leading to reproductive dysfunction (in repeat-spawning fish) (AOP 23)
- Aromatase inhibition leading to reproductive dysfunction (AOP 25)
- Estrogen receptor antagonism leading to reproductive dysfunction (AOP 30)
- Prolyl hydroxylase inhibition leading to reproductive dysfunction via increased HIF1 heterodimer formation (AOP 122)
- Unknown MIE leading to reproductive dysfunction via increased HIF-1alpha transcription (AOP 123)
- Embryonic Activation of the AHR leading to Reproductive failure, via epigenetic down-regulation of GnRHR (AOP 310)
- Androgen receptor agonism leading to reproduction dysfunction （in zebrafish） (AOP 496)
- Oxidative Stress in the Fish Ovary Leads to Reproductive Impairment via Reduced Vitellogenin Production (AOP 540)
- Aromatase inhibition leads to reproductive toxicity (including growth and developmental toxicity) in adult female zebrafish (AOP 549)

Description:
SEE BIOLOGICAL PLAUSIBILITY BELOW

Biological plausibility:
Vitellogenesis is a critical stage of oocyte development and accumulated lipids and yolk proteins make up the majority of oocyte biomass (Tyler and Sumpter 1996). At least in mammals, maintenance of meiotic arrest is supported by signals transmitted through gap junctions between the granulosa cells and oocytes (Jamnongjit and Hammes 2005). Disruption of oocyte-granulosa contacts as a result of cell growth has been shown to coincide with oocyte maturation (Eppig 1994). However, it remains unclear whether the relationship between vitellogenin accumulation and oocyte growth and eventual maturation is causal or simply correlative.

Empirical evidence:
- At present, to our best knowledge there are no studies that definitively demonstrate a direct cause-effect relationship between impaired VTG accumulation into oocytes and impaired spawning. There is, however, strong correlative evidence. Across a range of laboratory studies with small fish, there is a robust and statistically significant correlation between reductions in circulating VTG concentrations and reductions in cumulative fecundity (Miller et al. 2007). To date, we are unaware of any fish reproduction studies which show a large reduction in circulating VTG concentrations, but not reductions in cumulative fecundity.
- Ankley et al. (2003) reported significant reductions in VTG accumulation in oocytes along with significant reductions in cumulative fecundity, although fecundity was significantly impacted at a lower dose (0.05 ug/L 17beta-trenbolone versus 0.5 ug/L for VTG accumulation).
- Kang et al. (2008) reported significant reductions in both VTG accumulation in occytes and cumulative fecundity in Japanese medaka, with cumulative fecundity being impacted at slightly lower concentrations (0.047 ug 17alpha-methyltestosterone/L versus 0.088 ug/L).
-

Uncertainties and inconsistencies:
Based on the limited number of studies available that have examined both of these KEs, there are no known, unexplained, results that are inconsistent with this relationship.

Quantitative understanding:
Across a range of laboratory studies with fathead minnow, there is a robust and statistically significant correlation between reductions in circulating VTG concentrations and reductions in cumulative fecundity (Miller et al. 2007). At present it is unclear how well that relationship may hold for other fish species or feral fish under the influence of environmental variables. A model based on a statistical relationship between plasma E2 concentrations, spawning interval, and cumulative fecundity has been developed to predict changes in cumulative fecundity from plasma VTG (Li et al. 2011b). However, to date, such models do not specifically consider vitellogenin uptake into oocytes as a quantitative predictor of fecundity. Furthermore, with the exception of a few specialized studies, quantitative measures of VTG content in oocytes are rarely measured in toxicity studies. In contrast, plasma VTG is routinely measured.

Taxonomic applicability:
On the basis of the taxonomic relevance of the two KEs linked via this KER, this KER is likely applicable to aquatic, oviparous, vertebrates which both produce vitellogenin and deposit eggs/sperm into an aquatic environment.
Sequence Alignment to Predict Across Species Susceptibility (SeqAPASS, Version 9, 06/13/2025) was utilized to generate lines of evidence for the following taxa by combining the biologically plausible tDOAs for KE 309 and KE 78. Only species which were present in the tDOAs of both KEs were included in the KER tDOA (combined restrictively): Actinopteri (268 species), Amphibia (28 species), Anthozoa (15 species), Arachnida (44 species), Asteroidea (2 species), Aves (431 species), Bivalvia (21 species), Branchiopoda (6 species), Cephalopoda (4 species), Chondrichthyes (16 species), Cladistia (2 species), Coelacanthiformes (2 species), Collembola (4 species), Crinoidea (1 species), Crocodylia (4 species), Dipnomorpha (1 species), Echinoidea (3 species), Enoplea (10 species), Enteropneusta (1 species), Gastropoda (21 species), Gordioida (1 species), Hexanauplia (3 species), Homoscleromorpha (2 species), Hydrozoa (3 species), Hyperoartia (4 species), Insecta (416 species), Lepidosauria (33 species), Leptocardii (3 species), Lingulata (1 species), Malacostraca (24 species), Mammalia (2 species), Merostomata (1 species), Myxini (1 species), Pilidiophora (1 species), Polychaeta (5 species), Polyplacophora (1 species), Pycnogonida (1 species), Scyphozoa (1 species), Testudinata (17 species), Thecostraca (2 species). Because both KE 309 and KE 78’s biologically plausible tDOAs are restricted to oviparous/ovoviviparous vertebrates, KER 337’s tDOA includes only oviparous/ovoviviparous species from the aforementioned vertebrate taxa. The full list of species in each taxa can be found here.

References:
- Ankley GT, Jensen KM, Makynen EA, Kahl MD, Korte JJ, Hornung MW, Henry TR, Denny JS, Leino RL, Wilson VS, Cardon MC, Hartig PC, Gray LE. Effects of the androgenic growth promoter 17-beta-trenbolone on fecundity and reproductive endocrinology of the fathead minnow. Environ Toxicol Chem. 2003 Jun;22(6):1350-60.
- Eppig JJ. 1994. Further reflections on culture systems for the growth of oocytes in vitro. Human reproduction 9(6): 974-976.
- Jamnongjit M, Hammes SR. 2005. Oocyte maturation: the coming of age of a germ cell. Seminars in reproductive medicine 23(3): 234-241.
- Kang IJ, Yokota H, Oshima Y, Tsuruda Y, Shimasaki Y, Honjo T. The effects of methyltestosterone on the sexual development and reproduction of adult medaka (Oryzias latipes). Aquat Toxicol. 2008 Apr 8;87(1):37-46. doi: 10.1016/j.aquatox.2008.01.010.
- Li Z, Villeneuve DL, Jensen KM, Ankley GT, Watanabe KH. 2011b. A computational model for asynchronous oocyte growth dynamics in a batch-spawning fish. Can J Fish Aquat Sci 68: 1528-1538.
- Miller DH, Jensen KM, Villeneuve DL, Kahl MD, Makynen EA, Durhan EJ, et al. 2007. Linkage of biochemical responses to population-level effects: a case study with vitellogenin in the fathead minnow (Pimephales promelas). Environ Toxicol Chem 26(3): 521-527.
- Tyler C, Sumpter J. 1996. Oocyte growth and development in teleosts. Reviews in Fish Biology and Fisheries 6: 287-318.